Relations of Homo sapiens PPP1R13L in PhosphoSitePlus, through Pathway Commons

PPP1R13L has its phosphorylation controlled by CDK1 [PMID 16964243, 18212344, 18669648, 19276368, 19651622, 20068231 and 19 more].